Organism: Bacteroides thetaiotaomicron (strain ATCC 29148 / DSM 2079 / JCM 5827 / CCUG 10774 / NCTC 10582 / VPI-5482 / E50)

Sub-pathway: L-homocysteine from S-adenosyl-L-homocysteine
Step 1 of 1: Adenosylhomocysteinase, gene ahcY (BT_2797), UniProt Q8A407, EC 3.13.2.1
  S-adenosyl-L-homocysteine + H2O = L-homocysteine + adenosine [RHEA:21708]
  Cofactors: NAD(+)
  Location: Cytoplasm
  Function: May play a key role in the regulation of the intracellular concentration of adenosylhomocysteine.
  Evidence for the pathway: by sequence model

Pathway: L-homocysteine biosynthesis (amino-acid biosynthesis) in Bacteroides thetaiotaomicron (strain ATCC 29148 / DSM 2079 / JCM 5827 / CCUG 10774 / NCTC 10582 / VPI-5482 / E50).
